Mitotic chromosome;Nucleoli rim
Organism: Homo sapiens
Source: HPA subcellular, main location

Members (7):
1. C1orf159, DDX21, PAPSS1, RRP15, RSL1D1, TIGD1, ZNF202